Dgat1 and Dgat2 regulate enterocyte triacylglycerol distribution and alter proteins associated with cytoplasmic lipid droplets in response to dietary fat
Dgat1 and Dgat2 regulate enterocyte triacylglycerol distribution and alter proteins associated with cytoplasmic lipid droplets in response to dietary fat. Yu-Han Hung, et al. Biochim Biophys Acta. ;1862(6):600-614. PMC5503214, F7

(A) Results summary: In Dgat1Int mice, greater amounts of TAG in the ER lumen, similar amounts of TAG in Golgi/SVs, a trend toward smaller CLDs, and a similar intestinal TAG secretion rate were found compared to WT mice. In Dgat2Int mice, similar amounts of TAG in the ER lumen, greater amounts of TAG in Golgi/SVs, an increased number of CLDs, and a higher intestinal TAG secretion rate were observed compared to WT mice. In Dgat1−/− mice, a trend towards less TAG in the ER lumen and Golgi/SVs and an increase in CLD size were found in enterocytes compared to WT mice. Dgat1−/− mice also secrete TAG from the intestine at a slower rate within smaller sized CMs compared to WT mice. Some of the CLD-associated proteins are present in all genotypes, whereas others, such as ApoAIV and Cideb, are unique to certain genotype(s) and may be contributing to the altered subcellular distribution of TAG observed in these models. (B) Proposed model: A proposed model of coordinated, non-redundant roles of Dgat1 and Dgat2 in CM synthesis was generated by combining the results of the current study with previous knowledge of the CM synthesis pathway. CM assembly in enterocytes requires two distinct pools of TAG within the lumen of the ER: ApoB-containing nascent CMs and ApoB-free LLDs. In this model, Dgat1 is proposed to preferentially synthesize TAG for incorporation into ApoB-free LLDs, which determines the availability of TAG for nascent CM expansion and thus the size of CMs. Dgat2 is proposed to preferentially synthesize TAG for incorporation into ApoB-containing nascent CMs, which likely regulates the rate of intestinal TAG secretion. In addition, TAG storage in CLDs and its subsequent catabolism provides substrates for re-synthesis of TAG at the ER membrane that may contribute to CM synthesis and secretion at later times. Based on the results from the current study, Dgat1 is proposed to restrict CLD growth in enterocytes by preferentially synthesizing TAG that is delivered into the ER lumen, thus limiting TAG storage in CLDs. Dgat2, on the other hand, is proposed to preferentially increase TAG storage in CLDs, which may provide fatty acids for re-synthesis of TAG at the ER membrane for incorporation into CMs at later time points. Differential associations of proteins with enterocyte CLDs in these models may serve to regulate the localization and activity of proteins involved in dietary fat absorption.

Text mining of the figure suggests these Homo sapiens genes: DGAT2, DGAT1, CIDEB, APOB
